D-glutamate N-acetyltransferase
Rhea reaction RHEA:76547

Enzyme classification: EC 2.3.1.312, D-glutamate N-acetyltransferase
Equation: D-glutamine + acetyl-CoA = N-acetyl-D-glutamine + CoA + H(+)
Participants:
- D-glutamine [D-glutamine zwitterion]: CHEBI:58000; formula C5H10N2O3, charge 0; SMILES NC(=O)CC[C@@H]([NH3+])C(=O)[O-]
- acetyl-CoA [acetyl-CoA(4−)]: CHEBI:57288; formula C23H34N7O17P3S, charge -4; SMILES CC(=O)SCCNC(=O)CCNC(=O)[C@H](O)C(C)(C)COP(=O)([O-])OP(=O)([O-])OC[C@H]1O[C@@H](n2cnc3c(N)ncnc32)[C@H](O)[C@@H]1OP(=O)([O-])[O-]
- N-acetyl-D-glutamine [N-acetyl-D-glutaminate]: CHEBI:143880; formula C7H11N2O4, charge -1; SMILES CC(=O)N[C@H](CCC(N)=O)C(=O)[O-]
- CoA [coenzyme A(4−)]: CHEBI:57287; formula C21H32N7O16P3S, charge -4; SMILES CC(C)(COP(=O)([O-])OP(=O)([O-])OC[C@H]1O[C@@H](n2cnc3c(N)ncnc32)[C@H](O)[C@@H]1OP(=O)([O-])[O-])[C@@H](O)C(=O)NCCC(=O)NCCS
- H(+) [hydron]: CHEBI:15378; formula H, charge 1; SMILES [H+]
Reaction SMILES (left to right): NC(=O)CC[C@@H]([NH3+])C(=O)[O-].CC(=O)SCCNC(=O)CCNC(=O)[C@H](O)C(C)(C)COP(=O)([O-])OP(=O)([O-])OC[C@H]1O[C@@H](N2C=NC3=C2N=CN=C3N)[C@H](O)[C@@H]1OP(=O)([O-])[O-]>>CC(=O)N[C@H](CCC(N)=O)C(=O)[O-].CC(C)(COP(=O)([O-])OP(=O)([O-])OC[C@H]1O[C@@H](N2C=NC3=C2N=CN=C3N)[C@H](O)[C@@H]1OP(=O)([O-])[O-])[C@@H](O)C(=O)NCCC(=O)NCCS.[H+]
Status: approved, chemically balanced.
Specific form of: a D-alpha-amino acid + acetyl-CoA = an N-acetyl-D-amino acid + CoA + H(+) (RHEA:20704)

Enzymes curated in Swiss-Prot (1 proteins, 1 organisms):
- Pseudoalteromonas sp: dgcN, D-glutamate N-acetyltransferase (P0DXZ1; experimental; PMID:36690779)

Literature: PMID:36690779, PMID:15375647
